# (1R,2R,4S)-Limonene-1,2-diol
KEGG compound C19082
Also called: (1R,2R,4S)-Menth-8-ene-1,2-diol

Properties:
- Formula: C10H18O2
- Exact mass: 170.1307
- Mol weight: 170.25

Reactions:
- (4S)-Limonene-1,2-epoxide + H2O <=> (1R,2R,4S)-Limonene-1,2-diol (R09387, EC 3.3.2.8)
- (1R,2R,4S)-Limonene-1,2-diol + NAD+ <=> (1R,4S)-1-Hydroxy-2-oxolimonene + NADH + H+ (R09388, EC 1.1.1.297)

Pathways:
- Limonene and pinene degradation (map00903)
- Microbial metabolism in diverse environments (map01120)

Classification:
- Lipids > PR  Prenol lipids > PR01 Isoprenoids > PR0102 C10 isoprenoids (monoterpenes) > PR010209 Menthane monoterpenoids

Cross-references:
- PubChem: 124489754
